CDC20: innate immunity interactions
Curated in InnateDB. Organism: Homo sapiens.

- APP physically associates with CDC20 (physical association). protein array, PMID 21832049